WDR82
Organism: Homo sapiens
Identifier: Q6UXN9
Protein name: WD repeat-containing protein 82

Regulation collected from pathway and interaction resources:
- AR (Androgen receptor) regulates transcription of WDR82 [HTRIdb; PMID 20610535]
- FOXP3 (Forkhead box protein P3) regulates transcription of WDR82 [HTRIdb; PMID 20554955]
- YY1 (Transcriptional repressor protein YY1) induces transcription of WDR82 [ARACNe-GTEx, DoRothEA-A, ORegAnno, DoRothEA confidence A; PMID 22951020]

Intercellular roles and location: intracellular